Curated chemical-gene interactions, Comparative Toxicogenomics Database
Organism: Labeo rohita

Interactions in context:
- the compound inhibits the reaction [bisphenol A results in increased expression of CYP19A1B mRNA] (PMID 29654925)
- the compound inhibits the reaction [bisphenol A results in increased expression of CYP19A1B protein] (PMID 29654925)
- the compound inhibits the reaction [Estradiol results in increased expression of CYP19A1B mRNA] (PMID 29654925)
- the compound inhibits the reaction [Estradiol results in increased expression of CYP19A1B protein] (PMID 29654925)

Effects on cell and tissue processes:
- the compound inhibits the reaction [bisphenol A results in increased positive regulation of estrogen biosynthetic process], in Brain (PMID 29654925)
- the compound inhibits the reaction [[bisphenol A results in increased positive regulation of estrogen biosynthetic process] which results in increased chemical synthesis of Estradiol], in Brain (PMID 29654925)
- the compound inhibits the reaction [[bisphenol A results in increased positive regulation of estrogen biosynthetic process] which results in increased metabolism of Testosterone], in Brain (PMID 29654925)
- the compound inhibits the reaction [Estradiol results in increased positive regulation of estrogen biosynthetic process], in Brain (PMID 29654925)
- the compound inhibits the reaction [[Estradiol results in increased positive regulation of estrogen biosynthetic process] which results in increased chemical synthesis of Estradiol], in Brain (PMID 29654925)
- the compound inhibits the reaction [[Estradiol results in increased positive regulation of estrogen biosynthetic process] which results in increased metabolism of Testosterone], in Brain (PMID 29654925)

Compound: Fulvestrant (MeSH D000077267)
